Reviparin Action Pathway (SMP0126278, PW127867)

Organism: Homo sapiens
Category: Metabolite Pathway / Drug Action

Summary
Reviparin is a low molecular weight heparin derived from a pig's intestinal mucus and used to prevent thromboembolism.

Proteins
Antithrombin-III (SERPINC1, P01008); Coagulation factor X (F10, P00742); Prothrombin (F2, P00734); Fibrinogen alpha chain (FGA, P02671); Fibrinogen beta chain (FGB, P02675); Fibrinogen gamma chain (FGG, P02679)

Compounds and other labels in the diagram
Calcium; Inhibition

References
PMID 10424367, PMID 11829731, PMID 15765791, PMID 6688357, PMID 2990550, PMID 14702039, PMID 6298709, PMID 6572945, PMID 8476848, PMID 1902434, PMID 3768336, PMID 15489334